Pathway figure: Chitin metabolism and GlcNAc catabolism in S
Paper: N-Acetylglucosamine Utilization by Saccharomyces cerevisiae Based on Expression of Candida albicans NAG Genes  . Jürgen Wendland, et al. Appl Environ Microbiol. 2009 Sep;75(18):5840-5845. PMC2747872, FIG. 1
Automatic matches of the figure's words to Homo sapiens gene names (unchecked): LYST, PCM1, WDTC1, UAP1, PGM3, TTR

Caption: Chitin metabolism and GlcNAc catabolism in S. cerevisiae and C. albicans. The linear pathway for chitin synthesis in S. cerevisiae and C. albicans, starting from glucose, is shown. The involved proteins and cofactors are also shown. GFA1, GNA1, AGM1, and UAP1 are essential in S. cerevisiae. The yeast chitinase Cts1 is involved in mother-daughter cell separation but does not process chitin for uptake.
